# Norathyriol
KEGG compound C10086
Also called: 1,3,6,7-Tetrahydroxyxanthone

## Properties
Formula: C13H8O6
Exact mass: 260.0321
Mol weight: 260.20

## Classification
Lipids > PK  Polyketides > PK13 Aromatic polyketides > PK1306 Dibenzofurans, griseofulvins, dibenzopyrans and xanthones
Phytochemical compounds > Polyketides > Pyrones > Xanthenes
Dietary phytochemicals [br08012.html] > Other phytochemicals

## Cross-references
CAS: 3542-72-1
PubChem: 12272
ChEBI: 7622
KNApSAcK: C00002968
PDB-CCD: NRA[PDBj]
NIKKAJI: J13.004D
